DUMP biosynthesis in Hamiltonella defensa subsp. Acyrthosiphon pisum (strain 5AT)

Class: Pyrimidine metabolism

Sub-pathway: dUMP from dCTP (dUTP route)
Step 1 of 2: dCTP deaminase, gene dcd (HDEF_0043), UniProt C4K8I1, EC 3.5.4.13
  dCTP + H2O + H(+) = dUTP + NH4(+) [RHEA:22680]
  Evidence for the pathway: by sequence model
Step 2 of 2: Deoxyuridine 5'-triphosphate nucleotidohydrolase, gene dut (HDEF_2318), UniProt C4K8Y6, EC 3.6.1.23
  dUTP + H2O = dUMP + diphosphate + H(+) [RHEA:10248]
  Cofactors: Mg(2+)
  Evidence for the pathway: by sequence model
